OptFlux repository model iTO977: Arginine metabolism
Organism: Saccharomyces cerevisiae S288C
18 reactions and 18 genes.

- glutamate_C5H9NO4 + acetyl-CoA_C23H38N7O17P3S -> N-acetyl-L-glutamate_C7H11NO5 + coenzyme A_C21H36N7O16P3S in the mitochondrion. Amino-acid acetyltransferase (EC 2.3.1.1), encoded by ARG7.
- N-acetyl-L-glutamate_C7H11NO5 + ATP_C10H16N5O13P3 -> N-acetyl-L-gamma-glutamyl phosphate_C7H12NO8P + ADP_C10H15N5O10P2 in the mitochondrion. Acetylglutamate kinase (EC 2.7.2.8), encoded by ARG56.
- NADPH_C21H30N7O17P3 + N-acetyl-L-gamma-glutamyl phosphate_C7H12NO8P -> phosphate_H3O4P + NADP(+)_C21H28N7O17P3 + N-acetyl-L-glutamate 5-semialdehyde_C7H11NO4 in the mitochondrion. N-acetyl-gamma-glutamyl-phosphate reductase (EC 1.2.1.38), encoded by ARG56.
- glutamate_C5H9NO4 + N-acetyl-L-glutamate 5-semialdehyde_C7H11NO4 -> N2-acetyl-L-ornithine_C7H14N2O3 + 2-oxoglutarate_C5H6O5 in the mitochondrion. Acetylornithine aminotransferase, mitochondrial (EC 2.6.1.11), encoded by ARG8.
- N2-acetyl-L-ornithine_C7H14N2O3 + glutamate_C5H9NO4 -> N-acetyl-L-glutamate_C7H11NO5 + L-ornithine_C5H12N2O2 in the mitochondrion. Glutamate N-acetyltransferase (EC 2.3.1.35), encoded by ARG7.
- 4-guanidinobutanamide_C5H12N4O -> NH3_H3N + 4-guanidinobutanoate_C5H11N3O2 in the cytoplasm. Probable amidase (EC 3.5.1.4), encoded by AMD2 or HER2.
- S-adenosyl-L-methionine_C15H22N6O5S <-> CO2_CO2 + S-adenosylmethioninamine_C14H23N6O3S in the cytoplasm. S-adenosylmethionine decarboxylase proenzyme (EC 4.1.1.50), encoded by SPE2.
- L-glutamine_C5H10N2O3 + CO2_CO2 + 2 ATP_C10H16N5O13P3 -> carbamoyl phosphate_CH4NO5P + L-glutamate_C5H9NO4 + phosphate_H3O4P + 2 ADP_C10H15N5O10P2 in the cytoplasm. Carbamoyl-phosphate synthase arginine-specific large chain (EC 6.3.5.5), encoded by URA2 or (CPA2 and CPA1).
- L-ornithine_C5H12N2O2 + carbamoyl phosphate_CH4NO5P -> L-citrulline_C6H13N3O3 + phosphate_H3O4P in the cytoplasm. Ornithine carbamoyltransferase (EC 2.1.3.3), encoded by ARG3.
- L-citrulline_C6H13N3O3 + L-aspartate_C4H7NO4 + ATP_C10H16N5O13P3 <-> diphosphate_H4O7P2 + AMP_C10H14N5O7P + N-(L-arginino)succinate_C10H18N4O6 in the cytoplasm. Argininosuccinate synthase (EC 6.3.4.5), encoded by ARG1.
- N-(L-arginino)succinate_C10H18N4O6 <-> L-arginine_C6H14N4O2 + fumarate_C4H4O4 in the cytoplasm. Argininosuccinate lyase (EC 4.3.2.1), encoded by ARG4.
- L-arginine_C6H14N4O2 -> L-ornithine_C5H12N2O2 + urea_CH4N2O in the cytoplasm. Arginase (EC 3.5.3.1), encoded by CAR1.
- 2-oxoglutarate_C5H6O5 + L-ornithine_C5H12N2O2 -> L-glutamate_C5H9NO4 + L-glutamate 5-semialdehyde_C5H9NO3 in the cytoplasm. Ornithine aminotransferase (EC 2.6.1.13), encoded by CAR2.
- L-ornithine_C5H12N2O2 -> CO2_CO2 + putrescine_C4H12N2 in the cytoplasm. Ornithine decarboxylase (EC 4.1.1.17), encoded by SPE1.
- L-glutamine_C5H10N2O3 + CO2_CO2 + 2 ATP_C10H16N5O13P3 -> carbamoyl phosphate_CH4NO5P + L-glutamate_C5H9NO4 + phosphate_H3O4P + 2 ADP_C10H15N5O10P2 in the cytoplasm. Glutamine-dependent carbamoyl-phosphate synthase (EC 6.3.5.5), no gene assigned.
- S-adenosyl-L-methionine_C15H22N6O5S + putrescine_C4H12N2 -> spermidine_C7H19N3 + 5'-S-methyl-5'-thioadenosine_C11H15N5O3S in the cytoplasm. Spermidine synthase (EC 2.5.1.16), encoded by SPE3. Closed in the default model.
- ubiquinone-9_C54H82O4 [mitochondrion] + spermidine_C7H19N3 [cytoplasm] -> ubiquinol [mitochondrion] + trimethylenediamine_C3H10N2 [cytoplasm]. Deoxyhypusine synthase (EC 2.5.1.46), encoded by DYS1.
- spermidine_C7H19N3 + S-adenosylmethioninamine_C14H23N6O3S -> spermine_C10H26N4 + 5'-S-methyl-5'-thioadenosine_C11H15N5O3S in the cytoplasm. Spermine synthase (EC 2.5.1.22), encoded by SPE4.

Genes: ARG7, DYS1, AMD2, HER2, CAR2, CAR1, URA2, CPA2, CPA1, ARG56, ARG8, ARG3, ARG4, ARG1, SPE1, SPE2, SPE3, SPE4